RBP-Jkappa-SHARP complex

Organism: Homo sapiens

Subunits
Recombining binding protein suppressor of hairless (RBPJ, UniProt Q06330). Transcriptional regulator that plays a central role in Notch signaling, a signaling pathway involved in cell-cell communication that regulates a broad spectrum of cell-fate determinations. Acts as a transcriptional repressor when it is not associated with Notch proteins. When associated with some NICD product of Notch proteins (Notch intracellular domain), it acts as a transcriptional activator that activates transcription of Notch target genes. Probably represses or activates transcription via the recruitment of chromatin remodeling complexes containing histone deacetylase or histone acetylase proteins, respectively. Specifically binds to the immunoglobulin kappa-type J segment recombination signal sequence. Binds specifically to methylated DNA.
Msx2-interacting protein (SPEN, UniProt Q96T58). May serve as a nuclear matrix platform that organizes and integrates transcriptional responses. In osteoblasts, supports transcription activation: synergizes with RUNX2 to enhance FGFR2-mediated activation of the osteocalcin FGF-responsive element (OCFRE) (By similarity). Has also been shown to be an essential corepressor protein, which probably regulates different key pathways such as the Notch pathway. Negative regulator of the Notch pathway via its interaction with RBPSUH, which prevents the association between NOTCH1 and RBPSUH, and therefore suppresses the transactivation activity of Notch signaling. Blocks the differentiation of precursor B-cells into marginal zone B-cells. Probably represses transcription via the recruitment of large complexes containing histone deacetylase proteins. May bind both to DNA and RNA.